# Rifamycin W <=> Rifamycin W-hemiacetal
KEGG reaction R06992

## Equation
Rifamycin W <=> Rifamycin W-hemiacetal

## Compounds
Rifamycin W (C12247, C35H45NO11)
Rifamycin W-hemiacetal (C14722, C35H43NO11)

## Substrate-product pairs
Rifamycin W / Rifamycin W-hemiacetal (RC00108)

## Pathways
Biosynthesis of ansamycins (map01051)
Biosynthesis of secondary metabolites (map01110)
